lanifibranor
Homo sapiens, Comparative Toxicogenomics Database, MeSH C000619516

Interactions in context:
- lanifibranor inhibits the reaction [[osteum co-treated with Palmitic Acid co-treated with Glucose co-treated with INS protein co-treated with TNF protein co-treated with IL1B protein co-treated with TNF protein] results in increased secretion of CCL2 protein] (PMID 32613381)
- lanifibranor inhibits the reaction [[osteum co-treated with Palmitic Acid co-treated with Glucose co-treated with INS protein co-treated with TNF protein co-treated with IL1B protein co-treated with TNF protein] results in decreased expression of CD36 mRNA] (PMID 32613381)
- lanifibranor affects the reaction [[osteum co-treated with Palmitic Acid co-treated with Glucose co-treated with INS protein co-treated with TNF protein co-treated with IL1B protein co-treated with TNF protein] affects the expression of CPT1A mRNA] (PMID 32613381)
- lanifibranor inhibits the reaction [[osteum co-treated with Palmitic Acid co-treated with Glucose co-treated with INS protein co-treated with TNF protein co-treated with IL1B protein co-treated with TNF protein] results in increased secretion of CXCL5 protein] (PMID 32613381)
- lanifibranor affects the reaction [[osteum co-treated with Palmitic Acid co-treated with Glucose co-treated with INS protein co-treated with TNF protein co-treated with IL1B protein co-treated with TNF protein] affects the expression of ELOVL6 mRNA] (PMID 32613381)
- lanifibranor affects the reaction [[osteum co-treated with Palmitic Acid co-treated with Glucose co-treated with INS protein co-treated with TNF protein co-treated with IL1B protein co-treated with TNF protein] affects the expression of SCD mRNA] (PMID 32613381)
